The Pore-forming Gasdermin (Gasdermin) Family (TC 1.C.123)

Transporter Classification Database family. Class 1: Channels/Pores; subclass 1.C: Pore-Forming Toxins (Proteins and Peptides).

Pyroptosis (cell death with inflamation) was long regarded as caspase-1-mediated monocyte death in response to certain bacterial insults. Caspase-1 is activated upon various infectious and immunological challenges through different inflammasomes. The discovery of caspase-11/4/5 function in sensing intracellular lipopolysaccharide expanded the spectrum of pyroptosis mediators and also revealed that pyroptosis is not cell type specific. The gasdermin (GSDM) family consists of gasdermin A (GSDMA), B (GSDMB), C (GSDMC), D (GSDMD), E or DNFA5 (GSDME), and DFNB59 in humans. Expressed in the skin, gastrointestinal tract, and various immune cells, GSDMs mediate homeostasis and inflammation upon activation by caspases and unknown proteases (Xia et al. 2019).The electrostatic influence of IL-1 transport exerted by the GSDMD pore has been documented and reveals extrinsic factors, including lipid and salt, that affect the electrostatic environment (Xie et al. 2022). Gasdermin D is a critical pore-forming effector protein that mediates pro-inflammatory cytokine secretion via releasing its N terminal fragments to form transmembrane pores (Tang et al. 2022). GSDMD is a novel marker for macrophage activation syndrome (MAS) complications and a promising target for MAS treatment (Tang et al. 2022). A novel GSDMD inhibitor GI-Y1 attenuates sepsis-induced myocardial dysfunction by targeting Gasdermin D and inhibiting Gasdermin D-mediated pyroptosis (Shi et al. 2025).

The pyroptosis executioner, gasdermin D (GSDMD), is a substrate of both caspase-1 and caspase-11/4/5 and is in the large gasdermin family bearing membrane pore-forming activity (Shi et al. 2016). Thus, pyroptosis is defined as gasdermin-mediated programmed necrosis. These proteins are associated with various genetic diseases (Burdette et al. 2021). The primary function of pyroptosis is to induce strong inflammatory responses that defend the host against microbe infection. Excessive pyroptosis, however, leads to several inflammatory diseases, including sepsis and autoimmune disorders. Pyroptosis can be canonical or noncanonical. Upon microbe infection, the canonical pathway responds to pathogen-associated molecular patterns (PAMPs) and damage-associated molecular patterns (DAMPs), while the noncanonical pathway responds to intracellular lipopolysaccharides (LPS) of Gram-negative bacteria. The last step of pyroptosis requires the cleavage of gasdermin D (GsdmD) at D275 (numbering after human GSDMD) into N- and C-termini by caspase 1 in the canonical pathway and caspase 4/5/11 (caspase 4/5 in humans, caspase 11 in mice) in the noncanonical pathway. Upon cleavage, the N-terminus of GsdmD (GsdmD-N) forms a transmembrane pore that releases cytokines such as IL-1beta and IL-18 and disturbs the regulation of ions and water, eventually resulting in strong inflammation and cell death. Since GsdmD is the effector of pyroptosis, promising inhibitors of GsdmD have been developed for inflammatory diseases (Burdette et al. 2021).

The N-terminal domain of Gasdermin-D promotes pyroptosis in response to microbial infection and danger signals. The active protein is produced by the cleavage of gasdermin-D by an inflammatory caspase, CASP1 or CASP4, in response to canonical, as well as non-canonical (such as cytosolic LPS) inflammasome activators (Shi et al. 2015; Kayagaki et al. 2015; Sborgi et al. 2016). After cleavage, the product moves to the plasma membrane where it binds to inner leaflet lipids, including monophosphorylated phosphatidylinositols, as well as phosphatidic acid and phosphatidylserine (Ding et al. 2016). Homooligomerization within the membrane generates pores of 10 - 15 nanometers (nm) (inner diameter), allowing the release of mature IL1B and triggering pyroptosis (Sborgi et al. 2016; Ding et al. 2016). It thus exhibits bactericidal activity. The N-terminal domain of Gasdermin-D, released from pyroptotic cells into the extracellular milieu rapidly binds to and kills both Gram-negative and Gram-positive bacteria, without harming neighboring mammalian cells, as it does not disrupt the plasma membrane from the outside due to lipid-binding specificity (Ding et al. 2016). It strongly binds to bacterial and mitochondrial lipids, including cardiolipin but does not bind to unphosphorylated phosphatidylinositol, phosphatidylethanolamine or phosphatidylcholine (Ding et al. 2016).

Once inserted, GSDMDNterm assembles arc-, slit-, and ring-shaped oligomers, each of which being able to form transmembrane pores. This assembly and pore forming process is independent of whether GSDMD has been cleaved by caspase-1, caspase-4, or caspase-5. Using time-lapse AFM, Mulvihill et al. 2018 monitored how GSDMDNterm assembles into arc-shaped oligomers that can transform into larger slit-shaped and finally into stable ring-shaped oligomers. The mechanism of GSDMDNterm transmembrane pore assembly is likely shared with other members of the gasdermin protein family. Granzyme A from cytotoxic lymphocytes cleaves gasdermin B (GSDMB) to trigger pyroptosis in target cells via oligomeric pore formation (Zhou et al. 2020). Inflammasome-mediated activation of inflammatory caspases (caspase-1, caspase-4, caspase-5, caspase-11) initiates a cascade of cellular events that lead to proinflammatory cell death, or pyroptosis. Proteolytic cleavage of gasdermin D results in the formation of transmembrane pores that allow the release of mature cytokines IL-1β and IL-18. Gasdermin pores also allow calcium influx through the plasma membrane, triggering the fusion of lysosomal compartments with the cell surface and release of their contents into the extracellular milieu in a process termed lysosome exocytosis (Loomis and Bergsbaken 2023).

The gasdermin family of pore-forming proteins (PFPs) includes key molecular players controlling immune-related cell death in mammals (see above). Characterized mammalian gasdermins are activated through proteolytic cleavage by caspases or serine proteases, which remove an inhibitory carboxy-terminal domain, allowing pore-formation. Processed gasdermins form transmembrane pores, permeabilizing the plasma membrane, which often results in lytic and inflammatory cell death. While gasdermin-dependent cell death (pyroptosis) has been predominantly characterized in mammals, gasdermins also control cell death in early vertebrates (teleost fish) and invertebrate animals such as corals (Cnidaria) as well as fungi and bacteria. Fungal and bacterial gasdermins share many features with mammalian gasdermins including their mode of activation through proteolysis. In some cases the proteolytic activation is executed by evolutionarily related proteases acting downstream of proteins resembling immune receptors controlling necroptosis in mammals. Thus, gasdermins and gasdermin-regulated cell death is an ancient mechanism of cellular suicide. Daskalov and Louise Glass 2021 reviewed the broader gasdermin family, focusing on discoveries in invertebrates, fungi and bacteria.

The discovery of gasdermin D (GSDMD) as the terminal executioner of pyroptosis provided a large piece of the cell death puzzle (Greenwood et al. 2023). In its purest form, GSDMD provides a connection between the innate alarm systems to an explosive, inflammatory form of cell death to jolt the local environment into immunological action. Gasdermins regulate and are regulated by mechanisms such as autophagy, metabolism and NETosis in fighting pathogen and protecting the host. Importantly, activators and interactors of the other gasdermins, not just GSDMD, have been demonstrated. Greenwood et al. 2023 have reviewed some recently discovered areas in relation to bacterial infection before providing an overview of the pharmacological landscape and the challenges associated with targeting gasdermins. Mitochondrial reactive oxygen species initiate gasdermin D-mediated pyroptosis and contribute to paraquat-induced nephrotoxicity (Chen et al. 2024). Translocation of gasdermin D induceds mitochondrial injury and mitophagy mediated quality control in lipopolysaccharide related cardiomyocyte injury (Yu et al. 2022). Streptococcal pyrogenic exotoxin B cleaves GSDMA and triggers pyroptosis (Deng et al. 2022).

Pyroptosis, characterized by its proinflammatory nature, is driven by the accumulation of large plasma membrane pores comprised of gasdermin family protein subunits. In different contexts of cellular homeostatic perturbations, infections and tissue damage, proteases, such as caspase-1 and caspase-4/5, play pivotal roles in pyroptosis by cleaving gasdermins. Gasdermin-D (GSDMD), the most extensively studied member of the gasdermin protein family, is expressed in various immune cells and certain epithelial cells. Upon cleavage by caspases, GSDMD oligomerizes and forms transmembrane pores in the cell membrane, leading to release of pro-inflammatory cytokines. GSDMD-N, the N-terminal fragment, displays an affinity for specific lipids, contributing to its role in pore formation in pyroptosis (Imre 2024). Pyroptotic executioner pore-forming protein gasdermin D forms an oligomeric assembly and exhibits amyloid-like attributes that could contribute for its pore-forming function (Chatterjee et al. 2024).

The reactions catalyzed by gasdermins are:

Solutes (in) → Solutes (out)

Ca2+ (in) → Ca2+ (out)